Conversion from APC/C:Cdc20 to APC/C:Cdh1 in late anaphase
Signed pathway graph from Reactome. Organism: Homo sapiens.
Genes (2): CDC20, FZR1

- CDC20 is released or formed from Cdc20:Phospho-APC/C
- anaphase promoting complex (APC/C) is a complex of Cdc20:Phospho-APC/C
- H2O activates or gives rise to (+) FZR1; PPi
- FZR1 activates or gives rise to (+) FZR1; PPi
- phospho-APC/C:Cdh1 complex is a complex of FZR1, anaphase promoting complex (APC/C)